Curated chemical-gene interactions, Comparative Toxicogenomics Database
Organism: Cricetulus griseus

The compound results in decreased activity of protein:
- CAT (PMID 18352860)

Interactions in context:
- the compound promotes the reaction [cadmium acetate results in increased mutagenesis of HPRT1 gene] (PMID 8951241)

Effects on cell and tissue processes:
- the compound promotes the reaction [cadmium acetate results in decreased cell population proliferation], in CHO Cells (PMID 8951241)

Compound: Amitrole (MeSH D000640)
